SBML model, repository sybila/biodivine-boolean-models: Arabidopsis thaliana Cell Cycle

Publication: PMID 26340681

Cell cycle control is fundamental in eukaryotic development. Several modeling efforts have been used to integrate the complex network of interacting molecular components involved in cell cycle dynamics. In this paper, we aimed at recovering the regulatory logic upstream of previously known components of cell cycle control, with the aim of understanding the mechanisms underlying the emergence of the cyclic behavior of such components. We focus on Arabidopsis thaliana, but given that many components of cell cycle regulation are conserved among eukaryotes, when experimental data for this system was not available, we considered experimental results from yeast and animal systems. We are proposing a Boolean gene regulatory network (GRN) that converges into only one robust limit cycle attractor that closely resembles the cyclic behavior of the key cell-cycle molecular components and other regulators considered here. We validate the model by comparing our in silico configurations with data from loss- and gain-of-function mutants, where the endocyclic behavior also was recovered. Additionally, we approximate a continuous model and recovered the temporal periodic expression profiles of the cell-cycle molecular components involved, thus suggesting that the single limit cycle attractor recovered with the Boolean model is not an artifact of its discrete and synchronous nature, but rather an emergent consequence of the inherent characteristics of the regulatory logic proposed here. This dynamical model, hence provides a novel theoretical framework to address cell cycle regulation in plants, and it can also be used to propose novel predictions regarding cell cycle regulation in other eukaryotes.

Compartments: cytosol

Species
- MYB3R1/4: symbol S_1; initial 0; levels 0-1. Protein name: Myb-related protein 3R-1/MYB transcription factor Gene name: MYB3R-1/MYB3R4 UniProt ID: Q9S7G7/Q94FL9 Gene ID: 829409/831023
- E2Fb: symbol S_2; initial 0; levels 0-1. Protein name: Transcription factor E2FB Gene name: E2FB UniProt ID: Q9FV71 Gene ID: 832283
- CYCB1;1: symbol S_3; initial 0; levels 0-1. Protein name: Cyclin-B1-1 Gene name: CYCB1-1 UniProt ID: P30183 Gene ID: 829904
- APC/C: symbol S_4; initial 0; levels 0-1. Anaphase-promoting complex/Cyclosome
- CDKB1;1: symbol S_5; initial 0; levels 0-1. Protein name: Retinoblastoma-related protein 1 Gene name: RBR1 Uniprot ID: Q9LKZ3 Gene ID: 820408
- CYCD3;1: symbol S_6; initial 0; levels 0-1. Protein name: Cyclin-D3-1 Gene name: CYCD3-1 UniProt ID: P42753 Gene ID: 829564
- E2Fe: symbol S_7; initial 0; levels 0-1. Protein name: E2F transcription factor-like E2FE Gene name: E2FE UniProt ID: Q8LSZ4 Gene ID: 823971
- MYB77: symbol S_8; initial 0; levels 0-1. Protein name: MYB77 Gene name: AtMYB77 UniProt ID: O49745 Gene ID: 824168
- RBR: symbol S_9; initial 0; levels 0-1. Retinoblastoma-related protein 1 Gene name: RBR1 UniProt ID: Q9LKZ3 Gene ID: 820408
- KRP1: symbol S_10; initial 0; levels 0-1. Protein name: Cyclin-dependent kinase inhibitor 1 Gene name: KRP1 UniProt ID: Q67Y93
- CYCA2;3: symbol S_11; initial 0; levels 0-1. Protein name: Cyclin-A2-3 Gene name: CYCA2-3 UniProt ID: Q38819 Gene ID: 838127
- SCF: symbol S_12; initial 0; levels 0-1. Skp1/Cullin/F-box
- E2Fc: symbol S_13; initial 0; levels 0-1. Protein name: Transcription factor E2FC Gene name: E2FC UniProt ID: Q9FV70 Gene ID: 841202
- E2Fa: symbol S_14; initial 0; levels 0-1. Protein name: Transcription factor E2FA Gene ID: 818174 Gene name: E2FA UniProt ID: Q9FNY0

Logical rules
- MYB3R1/4: level 1 if S_8 = 1 or S_1 = 1 and S_3 = 1 and not (S_10 = 1); otherwise 0
   inputs: KRP1 (inhibits), MYB77 (activates), MYB3R1/4 (activates), CYCB1;1 (activates)
   MYB3R1/4 in conjunction with CYCB1;1 actuvates MYB3R1/4. MYB77 activates MYB3R1/4. KRP1 inhibits MYB3R1/4.
- E2Fb: level 1 if S_14 = 1 and not (S_9 = 1); otherwise 0
   inputs: RBR (inhibits), E2Fa (activates)
   RBR inhibits E2Fb. E2Fa activates E2Fb.
- CYCB1;1: level 1 if S_1 = 1 and not (S_4 = 1) or S_2 = 1 and (S_6 = 1 and not (S_10 = 1) or not (S_9 = 1)) and not (S_4 = 1 or S_13 = 1) or S_8 = 1 and not (S_4 = 1); otherwise 0
   inputs: KRP1 (inhibits), MYB77 (activates), E2Fc (inhibits), CYCD3;1 (activates), E2Fb (activates), MYB3R1/4 (activates), APC/C (inhibits), RBR (inhibits)
   MYB3R1/4 activates CYCB1;1. KRP1 in conjunction with CYCD3;1 inhibits CYCB1;1. APC/C inhibits CYCB1;1. MYB77 activates CYCB1;1. RBR inhibits CYCB1;1. E2Fb activates CYCB1;1. E2Fc inhibits CYCB1;1.
- APC/C: level 1 if S_8 = 1 and not (S_7 = 1) or S_1 = 1 and not (S_7 = 1) or S_14 = 1 and not (S_7 = 1 or S_9 = 1); otherwise 0
   inputs: MYB77 (activates), MYB3R1/4 (activates), RBR (inhibits), E2Fe (inhibits), E2Fa (activates)
   E2Fa activates APC/C. E2Fe inhibits APC/C. MYB3R1/4 activates APC/C. MYB77 activates APC/C. RBR inhibits APC/C.
- CDKB1;1: level 1 if S_8 = 1 or S_2 = 1 and (not (S_9 = 1) or S_6 = 1 and not (S_10 = 1)) and not (S_13 = 1) or S_1 = 1; otherwise 0
   inputs: KRP1 (inhibits), MYB77 (activates), E2Fc (inhibits), CYCD3;1 (activates), E2Fb (activates), MYB3R1/4 (activates), RBR (inhibits)
   MYB77 activates CDKB1;1. E2Fb activates CDKB1;1 when KRP1 is inactive and CYCD3;1 is active or when RBR is inactive. MYB3R1/4 activates CDKB1;1. E2Fc inhibits CDKB1;1.
- CYCD3;1: level 1 if not (S_12 = 1); otherwise 0
   inputs: SCF (inhibits)
   SCF inhibits CYCD3;1.
- E2Fe: level 1 if S_2 = 1 and (not (S_9 = 1) or not (S_10 = 1) and S_6 = 1) or S_8 = 1 or S_6 = 1 and not (S_10 = 1) and not (S_8 = 1) and not (S_13 = 1) and not (S_2 = 1) and not (S_9 = 1) or S_9 = 1 and not (S_10 = 1) and not (S_8 = 1) and not (S_13 = 1) and not (S_6 = 1) and not (S_2 = 1) or S_6 = 1 and S_2 = 1 and S_9 = 1 and not (S_10 = 1) and not (S_8 = 1) and not (S_13 = 1) or S_6 = 1 and S_10 = 1 and S_2 = 1 and not (S_8 = 1) and not (S_13 = 1) and not (S_9 = 1) or S_6 = 1 and S_10 = 1 and not (S_8 = 1) and not (S_13 = 1) and not (S_2 = 1) and not (S_9 = 1) or S_10 = 1 and not (S_8 = 1) and not (S_13 = 1) and not (S_6 = 1) and not (S_2 = 1) and not (S_9 = 1) or S_9 = 1 and S_10 = 1 and not (S_8 = 1) and not (S_13 = 1) and not (S_6 = 1) and not (S_2 = 1) or S_6 = 1 and S_9 = 1 and not (S_10 = 1) and not (S_8 = 1) and not (S_13 = 1) and not (S_2 = 1) or S_2 = 1 and S_10 = 1 and S_9 = 1 and not (S_8 = 1) and not (S_13 = 1) and not (S_6 = 1) or S_2 = 1 and S_10 = 1 and S_13 = 1 and not (S_8 = 1) and not (S_6 = 1) and not (S_9 = 1) or S_6 = 1 and S_10 = 1 and S_2 = 1 and S_9 = 1 and not (S_8 = 1) and not (S_13 = 1) or S_2 = 1 and S_10 = 1 and not (S_8 = 1) and not (S_13 = 1) and not (S_6 = 1) and not (S_9 = 1) or S_2 = 1 and not (S_10 = 1) and not (S_8 = 1) and not (S_13 = 1) and not (S_6 = 1) and not (S_9 = 1) or S_6 = 1 and S_10 = 1 and S_9 = 1 and not (S_8 = 1) and not (S_13 = 1) and not (S_2 = 1) or S_2 = 1 and S_9 = 1 and not (S_10 = 1) and not (S_8 = 1) and not (S_13 = 1) and not (S_6 = 1) or not (S_10 = 1 or S_8 = 1 or S_13 = 1 or S_6 = 1 or S_2 = 1 or S_9 = 1); otherwise 0
   inputs: KRP1 (dual effect), MYB77 (dual effect), E2Fc (dual effect), CYCD3;1 (dual effect), E2Fb (dual effect), RBR (dual effect)
   E2Fb activates E2Fe. CYCD3;1 activates E2Fe when KRP1 is inactive. MYB77 activates E2Fe. E2Fc inhibits E2Fc.
- MYB77: level 1 if S_2 = 1 and (S_6 = 1 and not (S_10 = 1) or not (S_9 = 1)); otherwise 0
   inputs: KRP1 (inhibits), CYCD3;1 (activates), E2Fb (activates), RBR (inhibits)
   E2Fb activates MYB77 when CYCD3;1 is active and KRP1 is inactive or when RBR is inactive.
- RBR: level 1 if S_14 = 1 and (S_10 = 1 or not (S_6 = 1)) and not (S_9 = 1 and (S_10 = 1 or not (S_6 = 1))) or S_1 = 1 and (S_10 = 1 or not (S_6 = 1)); otherwise 0
   inputs: KRP1 (activates), CYCD3;1 (inhibits), MYB3R1/4 (activates), RBR (inhibits), E2Fa (activates)
   E2Fa (when KRP1 is active and CYCD3;1 is inactive) activates RBR. MYB3R1/4 (when KRP1 is active and CYCD3;1 is inactive) activates RBR. RBR (when KRP1 is active and CYCD3;1 is inactive) inhibits RBR.
- KRP1: level 1 if S_8 = 1 and not (S_5 = 1 and S_11 = 1 and S_12 = 1) or S_1 = 1 and not (S_5 = 1 and S_11 = 1 and S_12 = 1); otherwise 0
   inputs: MYB77 (activates), MYB3R1/4 (activates), CDKB1;1 (inhibits), CYCA2;3 (activates), SCF (activates)
   CDKB1;1 in conjunction with CYCA2;3 and SCF inhibits KRP1. MYB77 activates KRP1. MYB3R1/4 activates KRP1.
- CYCA2;3: level 1 if S_1 = 1 and not (S_4 = 1) or S_8 = 1 and not (S_4 = 1); otherwise 0
   inputs: MYB77 (activates), MYB3R1/4 (activates), APC/C (inhibits)
   MYB77 activates CYCA2;3. MYB3R1/4 activates CYCA2;3. APC/C inhibits CYCA2;3.
- SCF: level 1 if S_1 = 1 and not (S_4 = 1) or S_2 = 1 and (not (S_9 = 1) or S_6 = 1 and not (S_10 = 1)) and not (S_4 = 1); otherwise 0
   inputs: KRP1 (inhibits), CYCD3;1 (activates), E2Fb (activates), MYB3R1/4 (activates), APC/C (inhibits), RBR (inhibits)
   E2Fb activates SCF when CYCD3;1 is active and RBR is inactive or when RBR is inactive. MYB3R1/4 activates SCF. APC/C inhibits SCF.
- E2Fc: level 1 if S_1 = 1 and not (S_12 = 1 and S_6 = 1 and not (S_10 = 1)) or S_14 = 1 and not (S_9 = 1 or S_12 = 1 and S_6 = 1 and not (S_10 = 1)); otherwise 0
   inputs: KRP1 (inhibits), CYCD3;1 (activates), MYB3R1/4 (activates), RBR (inhibits), SCF (inhibits), E2Fa (activates)
   SCF (when KRP1 is inactve and CYCD3;1 is active) inhibits E2Fc. MYB3R1/4 activates E2Fc. E2Fa binds to and activates E2Fc. RBR inhibits E2Fc.
- E2Fa: level 1 if S_5 = 1 and not (S_13 = 1) and not (S_11 = 1) and not (S_14 = 1) or S_11 = 1 and not (S_13 = 1) and not (S_5 = 1) and not (S_14 = 1) or S_14 = 1 and not (S_5 = 1 and S_11 = 1) or not (S_13 = 1 or S_5 = 1 or S_11 = 1 or S_14 = 1); otherwise 0
   inputs: E2Fc (inhibits), CDKB1;1 (dual effect), CYCA2;3 (dual effect), E2Fa (dual effect)
   E2Fc inhibits E2Fa. E2Fa activates E2Fa. CDK1;1 in conjunction with CYCA2;3 inhibits E2Fa. CDKB1;1 and CYCA2;3 are listed as positive regulators when the other three nodes are inactive in order to match the Boolean logic E2Fa = (E2Fa ∨ ¬E2Fc) ∧ ¬(CDKB1; 1 ∧ CYCA2; 3). These interactions are added in order to match the behavior in the original equation.